A drug group

This drug group is Berberine.
KEGG drug group DG01773

Members:
- C00757  Berberine
- D01250  Berberine chloride hydrate (JP18)  <JP>
- D03258  Berberine tannate (JP18)
- D03293  Berberine sulfate hydrate (JAN)  <JP>
- D12864  Berberine ursodeoxycholate (USAN)
